Reaction: CDP + Undecaprenyl diphosphate galactose-rhamnose-mannose-abequose = Undecaprenyl diphosphate galactose-rhamnose-mannose + CDP-alpha-D-abequose
Not balanced or not checked.
Compounds:
- CDP (MNXM1102191; chebi:58069), C9H12N3O11P2, charge -3, SMILES NC1=NC(=O)N([C@@H]2O[C@H](COP(=O)([O-])OP(=O)([O-])[O-])[C@@H](O)[C@H]2O)C=C1
- Undecaprenyl diphosphate galactose-rhamnose-mannose-abequose (MNXM145572; biggM:udcpo4)
- Undecaprenyl diphosphate galactose-rhamnose-mannose (MNXM147332; biggM:udcpgrm)
- CDP-alpha-D-abequose (MNXM736336; chebi:70784), C15H23N3O14P2, charge -2, SMILES C[C@H]1O[C@H](OP(=O)([O-])OP(=O)([O-])OC[C@H]2O[C@@H](N3C=CC(N)=NC3=O)[C@H](O)[C@@H]2O)[C@H](O)C[C@H]1O

The same reaction in each source database:
- ModelSEED: CDP-abequose + Undecaprenyl diphosphate galactose-rhamnose-mannose = H+ + CDP + Undecaprenyl diphosphate galactose-rhamnose-mannose-abequose

Names: Abequosyl transferase; UDCPAT

Source identifiers: ModelSEED rxn30535
MetaNetX MNXR179258
